A glycan

## Properties
* Mass: 2191
* Composition: (Gal)3 (GalNAc)1 (GlcNAc)3 (Neu5Ac)3

The glycan described above: (Gal)3 (GalNAc)1 (GlcNAc)3 (Neu5Ac)3
KEGG glycan G04018

## Cross-references
* CCSD
* GlyTouCan: G45494FB
* JCGGDB: JCGG-STR010638
